histone binding enabled by phf14 (D. rero)
GO-CAM causal activity model. Organism: Danio rerio.
Gene products: phf14

Activities:
1. histone binding, enabled by phf14 [direct assay: PMID 34365506]